MIA3: innate immunity interactions
Curated in InnateDB. Organism: Homo sapiens.

- ITGAX interacts with MIA3 (physical association). pull down, myeloblast, promyelocytic leukemia cell line, PMID 17726152
- ZNF444 interacts with MIA3 (physical association). anti tag coimmunoprecipitation, epithelial cell, embryonic kidney cell line, PMID 26186194